MNXR148918: (S)-cis-N-methylstylopine,NADPH:oxygen oxidoreductase (14-hydroxylating)

Reaction: (S)-cis-N-methylstylopine (MNXM31809) + O2 (MNXM735438) + NADPH (MNXM738702) = protopine (MNXM3345) + NADP(+) (MNXM5) + H2O (WATER)
Mass and charge balanced.
EC numbers: 1.14.13.37 (Transferred entry: 1.14.14.97)

The same reaction in each source database:
- ModelSEED rxn03215 ((S)-cis-N-methylstylopine,NADPH:oxygen oxidoreductase (14-hydroxylating); (14-hydroxylating); (S)-cis-N-methylstylopine,NADPH:oxygen oxidoreductase; R04700): NADPH + O2 + (S)-cis-N-methylstylopine = H2O + NADP + Protopine
- ModelSEED rxn24667 (RXN-8180.v; (14-hydroxylating); (S)-cis-N-methylstylopine,NADPH:oxygen oxidoreductase; (S)-cis-N-methylstylopine,NADPH:oxygen oxidoreductase (14-hydroxylating)): NADPH + O2 + (S)-cis-N-methylstylopine = H2O + NADP + Protopine
